# germacradienol synthase
EC 4.2.3.22
Class: Lyases > Carbon-oxygen lyases > Acting on phosphates
Systematic name: (2E,6E)-farnesyl-diphosphate diphosphate-lyase [(1E,4S,5E,7R)-germacra-1(10),5-dien-11-ol-forming]
Also called: germacradienol/germacrene-D synthase; 2-trans,6-trans-farnesyl-diphosphate diphosphate-lyase [(1E,4S,5E,7R)-germacra-1(10),5-dien-11-ol-forming]

Reaction
- (2E,6E)-farnesyl diphosphate + H2O = (1E,4S,5E,7R)-germacra-1(10),5-dien-11-ol + diphosphate

Reactions in KEGG
- trans,trans-Farnesyl diphosphate + 2 H2O <=> Geosmin + Diphosphate + Acetone (R08543)
- trans,trans-Farnesyl diphosphate + H2O <=> (1E,4S,5E,7R)-Germacra-1(10),5-dien-11-ol + Diphosphate (R07647)

Substrates
- (2E,6E)-farnesyl diphosphate; H2O

Products
- (1E,4S,5E,7R)-germacra-1(10),5-dien-11-ol; diphosphate

Pathways
- Sesquiterpenoid and triterpenoid biosynthesis (map00909)
- Metabolic pathways (map01100)
- Biosynthesis of secondary metabolites (map01110)

Comment
- Requires Mg2+ for activity. H-1si of farnesyl diphosphate is lost in the formation of (1E,4S,5E,7R)-germacra-1(10),5-dien-11-ol. Formation of (-)-germacrene D involves a stereospecific 1,3-hydride shift of H-1si of farnesyl diphosphate. Both products are formed from a common intermediate [2]. Other enzymes produce germacrene D as the sole product using a different mechanism. The enzyme mediates a key step in the biosynthesis of geosmin (see EC 4.1.99.16 geosmin synthase), a widely occurring metabolite of many streptomycetes, bacteria and fungi [2]. Also catalyses the reaction of EC 4.2.3.75, (-)-germacrene D synthase.

Orthologs
- germacradienol/geosmin synthase (cyc2, K10187)

History
- EC 4.2.3.22 created 2006, modified 2011

References
- Cane DE and Watt RM. Expression and mechanistic analysis of a germacradienol synthase from Streptomyces coelicolor implicated in geosmin biosynthesis. Proc Natl Acad Sci U S A 100:1547-51 (2003) PMID:12556563
- He X and Cane DE. Mechanism and stereochemistry of the germacradienol/germacrene D synthase of Streptomyces coelicolor A3(2). J Am Chem Soc 126:2678-9 (2004) PMID:14995166
- Gust B et al. PCR-targeted Streptomyces gene replacement identifies a protein domain needed for biosynthesis of the sesquiterpene soil odor geosmin. Proc Natl Acad Sci U S A 100:1541-6 (2003) PMID:12563033
